(3-amino-4-hydroxyphenyl)(methyl)arsinous acid (cpd46559) in ModelSEED biochemistry

formula C7H10AsNO2, charge 0, mass 215.083; SMILES C[As](O)c1ccc(O)c(N)c1; InChIKey RGNJKLKNEQRNTP-UHFFFAOYSA-N

Synonyms: methyl-HAPA(III)

MetaCyc CPD-24371

Formed in:
- H2O + S-Adenosyl-L-methionine + Red-Thioredoxin + HAPA (III)-glutathione complex <=> S-Adenosyl-homocysteine + 2 GSH + H+ + Ox-Thioredoxin + (3-amino-4-hydroxyphenyl)(methyl)arsinous acid (rxn58348)
Consumed in:
- O2 + 2 (3-amino-4-hydroxyphenyl)(methyl)arsinous acid <=> 2 H+ + 2 (3-amino-4-hydroxyphenyl)(methyl)arsinate (rxn58983)